MNXR183500: reaction in the MetaNetX namespace

Reaction: 3-Decanoyl-[acyl-carrier protein] = n-7 Unsaturated acyl-[acyl-carrier protein]
Not balanced or not checked.
Compounds:
- 3-Decanoyl-[acyl-carrier protein] (MNXM5086; chebi:1480), C10H17OS*, charge 0, SMILES [*]SC(=O)C/C=C\CCCCCC
- n-7 Unsaturated acyl-[acyl-carrier protein] (MNXM744136; seedM:cpd31353)

The same reaction in each source database:
- ModelSEED rxn40450: cis-3-Decenoyl-[acyl-carrier protein] = n-7 Unsaturated acyl-[acyl-carrier protein]
